Organism: Homo sapiens

Regulation collected from pathway and interaction resources:
1. Signalling regulators without a cited paper, each activates [this gene product]: CDK4, CDKL5, DYRK4 [PhosphoNetworks, Wang]; CREBBP, POLD3, PPARGC1A [Cui2007, Wang]; FYN, NEK6, PRKCA, TGFBR2 [Wang]; PRKACA [KEGG]
2. Signalling regulators without a cited paper, each inhibits [this gene product]: SPEN [Cui2007, Wang]
3. HIF1A (Hypoxia-inducible factor 1-alpha) regulates transcription of [this gene product] [HTRIdb; PMID 19828020]
4. POU5F1 (POU domain, class 5, transcription factor 1) induces transcription of [this gene product] [Pavlidis2021; PMID 28615056]
5. Binding partners, no direction known: AMH [KEGG]; MIF [KEGG]

Intercellular roles and location: intracellular

Target: SRA1
Identifier: Q9HD15
Protein name: Steroid receptor RNA activator 1